Abcg2 mouse PMID:28270772
Organism: Mus musculus
Type: Gene Ontology causal activity model
Gene products: Abcg2

Activities in causal order:
1. activity of Abcg2 [mutant phenotype: PMID 28270772]
   is causally upstream of or within cardiac ventricle development [mutant phenotype: PMID 28270772]
2. activity of Abcg2 [mutant phenotype: PMID 28270772]
   is causally upstream of or within step 3 (tissue remodeling) [mutant phenotype: PMID 28270772]
3. tissue remodeling
   occurs in: heart [PMID 28270772]
   part of: response to hypoxia [PMID 28270772]
4. activity of Abcg2 [mutant phenotype: PMID 28270772]
   is causally upstream of or within step 5 (collagen biosynthetic process) [mutant phenotype: PMID 28270772]
5. collagen biosynthetic process
   part of: response to hypoxia [PMID 28270772]
6. activity of Abcg2 [mutant phenotype: PMID 28270772]
   is causally upstream of or within step 7 (response to hypoxia) [mutant phenotype: PMID 28270772]
7. response to hypoxia
   occurs in: heart right ventricle [PMID 28270772]
   increased expression